tumor necrosis factor receptor superfamily member 11A
KEGG ortholog K05147
Symbol: TNFRSF11A, RANK, CD265

Pathways:
Cytokine-cytokine receptor interaction (map04060)
NF-kappa B signaling pathway (map04064)
Osteoclast differentiation (map04380)
Prolactin signaling pathway (map04917)
Rheumatoid arthritis (map05323)

Diseases:
Osteopetrosis (H00436)
Paget disease of bone (H00437)
Familial expansile osteolysis (H02042)

Functional classification:
KEGG Orthology (KO) > Brite Hierarchies > Protein families: signaling and cellular processes > Cytokine receptors
KEGG Orthology (KO) > Brite Hierarchies > Protein families: signaling and cellular processes > CD molecules
Cytokine receptors > Tumor necrosis factor receptors > TNF receptor superfamily
CD molecules > Proteins

Genes in model organisms:
Homo sapiens (human): TNFRSF11A
Mus musculus (house mouse): Tnfrsf11a
Rattus norvegicus (rat): Tnfrsf11a
Danio rerio (zebrafish): tnfrsf11a

Cross-references:
GO: 0005031

References:
Anderson DM et al. A homologue of the TNF receptor and its ligand enhance T-cell growth and dendritic-cell function. Nature 390:175-9 (1997) PMID:9367155
Hanada R et al. RANKL/RANK-beyond bones. J Mol Med (Berl) 89:647-56 (2011) doi:10.1007/s00109-011-0749-z
